# probe 1.1 [PMID: 24187130]
Type: synthetic organic

Targets:
κ receptor [OPRK1] (agonist, selective; pKi 9.6; human; PMID 24187130)
κ receptor [OPRK1] (agonist, biased agonist, selective; pEC50 5.4; human; PMID 24187130)
κ receptor [OPRK1] (agonist, biased agonist, selective; pEC50 7.5; human; PMID 24187130)